Regulon: FabR regulon
Organism: Pseudoalteromonas tunicata D2
Source: RegPrecise 3
Regulator type: Transcription factor
Regulation mode: repressor
Size: 7 genes in 5 operons
Method: comparative genomics reconstruction; positions are relative to the first gene's start codon
Biological process: Fatty acid biosynthesis
Effector: Unsaturated acyl-ACP; Unsaturated acyl-CoA
Regulator family: TetR
Regulator locus tag: PTD2_09617
Regulog: FabR - Alteromonadales

Regulated operons:
Operon OLE1
  Site: AGCGTACAGTTGTACGCT at -30 (score 6.3)
  OLE1 (PTD2_09622): Fatty acid desaturase (EC 1.14.19.1)
Operon fabR
  Site: AGCGTACAACTGTACGCT at -129 (score 6.3)
  fabR (PTD2_09617): Unsaturated fatty acid biosythesis repressor FabR, TetR family
Operon fabA
  Site: AGCGTACATCTGTTCGCT at -53 (score 6.1)
  fabA (PTD2_19707): 3-hydroxydecanoyl-[acyl-carrier-protein] dehydratase (EC 4.2.1.60)
Operon plsC-rraB
  Site: GGCGTACAGTTGTGCGCT at -79 (score 5.5)
  plsC (PTD2_08769): 1-acyl-sn-glycerol-3-phosphate acyltransferase (EC 2.3.1.51)
  rraB (PTD2_08774): Ribonuclease E inhibitor RraB
Operon desC-desB
  Sites: GACGTACACTTGTGCGCT at -48 (score 5); AGCTAACACTTGTACGCT at -22 (score 6.1)
  desC (PTD2_10629): Flavodoxin reductases (ferredoxin-NADPH reductases) family 1
  desB (PTD2_10634): Acyl-CoA delta-9-desaturase, DesB
